PSME4 (Homo sapiens): relations recorded in Comparative Toxicogenomics Database
This database curates links between chemicals and genes. Its gene-to-gene pairs are inferred by rule, often only because both genes are linked to the same chemical, so the cited papers may not show a direct effect.

PSME4 controls expression of AKT1S1 [PMID 32368861]; AKTIP [PMID 32368861]; API5 [PMID 32368861]; ATP5F1E [PMID 32368861]; ATP6V0E1 [PMID 32368861]; CASP4 [PMID 32368861]; CASP5 [PMID 32368861]; CCDC200 [PMID 32368861]; CDC14B [PMID 32368861]; CDKN1A [PMID 32368861]; CREB1 [PMID 32368861]; CSNK2A1 [PMID 32368861]; H2AX [PMID 32368861]; HRK [PMID 32368861]; HSPD1 [PMID 32368861]; JUN [PMID 32368861]; MAPK10 [PMID 32368861]; MAPK8IP1 [PMID 32368861]; MAPK9 [PMID 32368861]; MRPL47 [PMID 32368861]; PARP1 [PMID 32368861]; PIK3R5 [PMID 32368861]; PPP1R12B [PMID 32368861]; TP53 [PMID 32368861]; UQCRHL [PMID 32368861].
PSME4 has its expression controlled by NOG [PMID 27188386].
PSME4 has its state changed by AQP7 [PMID 11972053, 32406909]; AQP9 [PMID 11972053, 19341753, 32406909]; AS3MT [PMID 28537708, 32406909]; CTSL [PMID 23968587, 32406909]; GSTO1 [PMID 16930657, 32406909]; PNP [PMID 12928150, 19248796, 32406909]; SLCO1B1 [PMID 16479312, 32406909].
PSME4 is affected by (-)-demecolcine [PMID 23649840]; 1-nitropyrene [PMID 19041380]; 17beta-estradiol [PMID 16514628, 23019147, 31614463]; 17beta-hydroxy-5alpha-androstan-3-one [PMID 29581250]; 2-methylcholine [PMID 21179406]; Arsenic Trioxide [PMID 22521957, 26705709]; FR900359 [PMID 37730182]; N-acetyl-L-cysteine [PMID 18723479]; N-benzyloxycarbonyl-L-leucyl-L-leucyl-L-leucinal [PMID 31806706]; Resveratrol [PMID 26667767]; Silver [PMID 26014281]; Vincristine [PMID 23649840]; afimoxifene [PMID 16514628]; all-trans-retinoic acid [PMID 33167477]; aristolochic acid A [PMID 33212167]; arsenite(3-) [PMID 32406909]; beauvericin [PMID 32407736]; benzene [PMID 19162166]; benzo[a]pyrene [PMID 23892563]; bisphenol A [PMID 37567409]; caffeine [PMID 35688186]; cisplatin [PMID 27594783]; cocaine [PMID 15009677]; copper(II) sulfate [PMID 19549813]; cyclosporin A [PMID 20106945, 25562108].
PSME4 is affected by deltamethrin [PMID 23892563]; diethylstilbestrol [PMID 36621641]; dorsomorphin [PMID 27188386]; elesclomol [PMID 18723479]; enniatin [PMID 32407736]; ethyl methanesulfonate [PMID 23649840]; formaldehyde [PMID 20655997]; fulvestrant [PMID 16514628]; geldanamycin [PMID 26705709]; ivermectin [PMID 32959892]; lead(0) [PMID 28903495]; lipopolysaccharide [PMID 26667767]; methyl methanesulfonate [PMID 23649840]; methylmercury chloride [PMID 23179753, 26272509, 28001369]; nickel dichloride [PMID 17312168]; p-chloromercuribenzoic acid [PMID 27188386]; phenylmercury acetate [PMID 26272509, 27188386]; quercetin [PMID 21356098, 21632981]; raloxifene hydrochloride [PMID 16514628]; silicon dioxide [PMID 25351596]; testosterone enanthate [PMID 17440010]; thimerosal [PMID 27188386]; trichostatin A [PMID 24935251]; tris(2-butoxyethyl) phosphate [PMID 29024780]; valproic acid [PMID 21318169, 23179753, 27188386, 29154799].
PSME4 is affected by vorinostat [PMID 27188386].
PSME4 is in a complex with G3BP1.